HRH4: pathway-derived functional interactions
Reactome functional interaction network. Organism: Homo sapiens.

- HRH4 is functionally linked, without direction, to [same complex, shared input] GNAI1, GNAI2, GNAI3, GNAT3, GNB1, GNG2.
- HRH4 is inhibited by (-) [inhibition] GPSM1, GPSM3.